CPD0-971 (cpd26551) in ModelSEED biochemistry

formula C156H262O131, charge 0; SMILES OC[C@H]1O[C@H](O[C@H]2[C@H](O)[C@@H](O)[C@@H](O[C@H]3[C@H](O)[C@@H](O)[C@@H](O[C@H]4[C@H](O)[C@@H](O)[C@@H](OC[C@H]5O[C@H](O[C@H]6[C@H](O)[C@@H](O)[C@@H](O[C@H]7[C@H](O)[C@@H](O)[C@@H](O[C@H]8[C@H](O)[C@@H](O)[C@@H](OC[C@H]9O[C@H](O[C@H]%10[C@H](O)[C@@H](O)[C@@H](O[C@H]%11[C@H](O)[C@@H](O)[C@@H](O[C@H]%12[C@H](O)[C@@H](O)[C@@H](O[C@H]%13[C@H](O)[C@@H](O)[C@@H](O[C@H]%14[C@H](O)[C@@H](O)[C@@H](O[C@H]%15[C@H](O)[C@@H](O)[C@@H](O[C@H]%16[C@H](O)[C@@H](O)[C@@H](O[C@H]%17[C@H](O)[C@@H](O)C(O)O[C@@H]%17CO)O[C@@H]%16CO[C@H]%16O[C@H](CO)[C@@H](O[C@H]%17O[C@H](CO)[C@@H](O[C@H]%18O[C@H](CO)[C@@H](O[C@H]%19O[C@H](CO)[C@@H](O)[C@H](O)[C@H]%19O)[C@H](O)[C@H]%18O)[C@H](O)[C@H]%17O)[C@H](O)[C@H]%16O)O[C@@H]%15CO)O[C@@H]%14CO)O[C@@H]%13CO)O[C@@H]%12CO)O[C@@H]%11CO)O[C@@H]%10CO)[C@H](O)[C@@H](O)[C@@H]9O[C@H]9O[C@H](CO)[C@@H](O)[C@H](O)[C@H]9O)O[C@@H]8CO)O[C@@H]7CO)O[C@@H]6CO)[C@H](O)[C@@H](O)[C@@H]5O[C@H]5O[C@H](CO)[C@@H](O[C@H]6O[C@H](CO)[C@@H](O[C@H]7O[C@H](CO)[C@@H](O[C@H]8O[C@H](CO)[C@@H](O)[C@H](O)[C@H]8O)[C@H](O)[C@H]7O)[C@H](O)[C@H]6O)[C@H](O)[C@H]5O)O[C@@H]4CO)O[C@@H]3CO)O[C@@H]2CO)[C@H](O)[C@@H](O)[C@@H]1O; InChIKey ZPJVNCFSOWGMDV-PJRNSYRCSA-N

Synonyms: a glycogen phosphorylase-limit dextrin; a glycogen phosphorylase-limited dextrin; an alpha-limit dextrin

MetaCyc CPD0-971

Formed in:
- Phosphate + Glycogens <=> Glucose-1-phosphate + CPD0-971 (rxn19864, EC 2.4.1.1)
Consumed in:
- CPD0-971 <=> Truncated-Limit-Dextrins (rxn25313, EC 2.4.1.25)
- H2O + CPD0-971 <=> Maltotetraose + CPD0-1027 (rxn26125, EC 3.2.1.196, 3.2.1.33)
- H2O + CPD0-971 <=> CPD0-1027 + Maltodextrins (rxn47669, EC 3.2.1.142)
- CPD0-971 <=> CPD0-1027 (rxn58893)